MNXR171454: reaction in the MetaNetX namespace

Reaction: N(6),N(6)-dimethyl-L-lysyl(9)-[histone H3] (MNXM1091103) + 2-oxoglutarate (MNXM1368744) + O2 (MNXM735438) = N(6)-methyl-L-lysyl(9)-[histone H3] (MNXM1091104) + formaldehyde (MNXM1364673) + CO2 (MNXM13) + succinate (MNXM25)
Not balanced or not checked.

The same reaction in each source database:
- Rhea 60192: N(6),N(6)-dimethyl-L-lysyl(9)-[histone H3] + 2-oxoglutarate + O2 = N(6)-methyl-L-lysyl(9)-[histone H3] + formaldehyde + succinate + CO2
